Relations of Homo sapiens TSC22D4 in Comparative Toxicogenomics Database, through Pathway Commons

TSC22D4 is affected by 17beta-estradiol [PMID 31614463]; 2,2',4,4'-Tetrabromodiphenyl ether [PMID 31675489]; 2,4,6-tribromophenol [PMID 31675489]; Arsenic [PMID 25304211]; FR900359 [PMID 37730182]; Resveratrol [PMID 23557933]; acrolein [PMID 32699268]; all-trans-retinoic acid [PMID 33167477]; alpha-pinene [PMID 32699268]; aristolochic acid A [PMID 33212167]; bisphenol A [PMID 31675489]; caffeine [PMID 35688186]; coumarin [PMID 35688186]; doxorubicin [PMID 29803840]; ozone [PMID 32699268, 35430440]; selenomethionine [PMID 17222674]; urethane [PMID 28818685]; valproic acid [PMID 29154799]; volatile organic compound [PMID 32699268].